Pak3: innate immunity interactions
Curated in InnateDB. Organism: Mus musculus.

- CDC42 interacts with Pak3 (phosphorylation; CDC42 as stimulator). protein kinase assay, PMID 7559398
- Pak3 physically interacts with CDC42 (physical interaction). pull down, PMID 7559398; pull down, PMID 14505571
- Phosphorylation of CALD1 by Pak3 (phosphorylation; Pak3 as enzyme, CALD1 as enzyme target). protein kinase assay, PMID 9722579
- RAC1 interacts with Pak3 (phosphorylation; RAC1 as stimulator). protein kinase assay, PMID 7559398
- RAC1 physically interacts with Pak3 (physical interaction). pull down, PMID 7559398